Curated chemical-gene interactions, Comparative Toxicogenomics Database
Organism: Electrophorus

Interactions in context:
- the compound inhibits the reaction [N-ethylmercapto-3-4-dihydroxy-2-hydroxymethylpyrrolidine results in decreased activity of ACHE protein] (PMID 31163137)

Compound: pralidoxime (MeSH C028797)
